Pathway figure: Pharmacological analysis of Empagliflozin: Acting through the CaMKII pathway in type 2 diabetes and acute cardiovascular events
Paper: Pharmacological analysis of Empagliflozin: Acting through the CaMKII pathway in type 2 diabetes and acute cardiovascular events. Guangyao Shao. PLoS One. 2022;17(6):e0270152. PMC9242482, F4

Caption: A. KEGG pathway diagram of hsa04020, Calcium signalling pathway. B. KEGG pathway diagram of hsa04024.cAMP signalling pathway. C. KEGG pathway diagram of hsa04750. Inflammatory mediator regulation of TRP channels. D. KEGG pathway diagram of hsa05415.Diabetic cardiomyopathy. E. Molecular docking diagram of CaMK2G and Empagliflozin. Empagliflozin binds to the TRP-215 residue of CaMK2G. F. Molecular docking diagram of PPP1CA and Empagliflozin. Empagliflozin binds to residues GLN-249 ASP-210 ASP-208 of PPP1CA. The purple spheres in the figure are iodide ions, and the green spheres are chloride ions.
